Bacillus subtilis 168: enzymatic reactions outside pathways, EC 1.8

Source: BsubCyc

Reactions:
- dihydrolipoamide + NAD+ <=> H+ + lipoamide + NADH (EC 1.8.1.4; DIHYDLIPOXN-RXN)
   enzyme: acetoin dehydrogenase E3 component (dihydrolipoamide dehydrogenase), encoded by acoL (BSU08090)
   enzyme: branched-chain alpha-keto acid dehydrogenase E3 subunit (dihydrolipoamide dehydrogenase), encoded by lpdV (BSU24060)
- a [lipoyl-carrier protein]-N6-[(R)-dihydrolipoyl]-L-lysine + NAD+ <=> a [lipoyl-carrier protein]-N6-[(R)-lipoyl]-L-lysine + NADH + H+ (EC 1.8.1.4; 1.8.1.4-RXN)
   enzyme: dihydrolipoamide dehydrogenase E3 subunit of both pyruvate dehydrogenase and 2-oxoglutarate dehydrogenase complexes, encoded by pdhD (BSU14610)
   enzyme: acetoin dehydrogenase E3 component (dihydrolipoamide dehydrogenase), encoded by acoL (BSU08090)
   enzyme: branched-chain alpha-keto acid dehydrogenase E3 subunit (dihydrolipoamide dehydrogenase), encoded by lpdV (BSU24060)
- L-methionine + an oxidized thioredoxin + H2O <=> L-methionine-(S)-S-oxide + a reduced thioredoxin (EC 1.8.4.11; RXN-8669)
   enzyme: peptide methionine R-sulfoxide reductase, encoded by msrB (BSU21680)
   enzyme: peptide methionine S-sulfoxide reductase, encoded by msrA (BSU21690)
- a [protein]-L-methionine + an oxidized thioredoxin + H2O <=> a protein-L-methionine-S-oxide + a reduced thioredoxin (EC 1.8.4.11; RXN-8668)
   enzyme: peptide methionine S-sulfoxide reductase, encoded by msrA (BSU21690)
   enzyme: peptide methionine R-sulfoxide reductase, encoded by msrB (BSU21680)
